# autoaggregation protein RapA/B/C
KEGG ortholog K12548
Symbol: rap

Functional classification
  KEGG Orthology (KO) > Not Included in Pathway or Brite > Unclassified: signaling and cellular processes > Cell motility

References
  Russo DM et al. Proteins exported via the PrsD-PrsE type I secretion system and the acidic exopolysaccharide are involved in biofilm formation by Rhizobium leguminosarum. J Bacteriol 188:4474-86 (2006) doi:10.1128/JB.00246-06
